Ankrah2018 - The cost of metabolic interactions in symbioses between insects and bacteria with reduced genomes  cicada symbiosis (BioModels MODEL1806250005): genome-scale metabolic model of Neotibicen canicularis
Multi-compartment metabolic model of the cicada Neotibicen canicularis and its endosymbionts Sulcia and Hodgkinia

The model has 583 reactions, 526 metabolites and 0 genes. Metabolites by compartment: neotibicen 218, sulcia 149, hodgkinia 115, extracellular 44.

Subsystems (reactions, genes):
- Reactions with no subsystem: 352, 0
- Transport reactions: 165, 0
- Exchange and demand reactions: 66, 0

Biomass reaction Biomass objective function: 0.37901 L-Glutamate + 5e-05 Nicotinamide adenine dinucleotide - reduced + 0.00215 Nicotinamide adenine dinucleotide + 38.1821 H2O + 45.7266 ATP + 0.1607 L-Glutamine + 5e-05 Acetyl-CoA + 6e-06 Coenzyme A + 0.0004 Nicotinamide adenine dinucleotide phosphate - reduced + 0.00013 Nicotinamide adenine dinucleotide phosphate + 0.28334 L-Aspartate + 0.001 AMP + 0.21594 L-Arginine + 3e-06 Succinyl-CoA + 0.43881 L-Lysine + 0.25236 L-Threonine + 0.32982 L-Serine + 0.03107 L-Tryptophan + 0.15598 L-Phenylalanine + 0.43019 L-Isoleucine + 0.36104 L-Valine + 0.42814 L-Leucine + 0.03231 L-Cysteine + 0.3208 L-Alanine + 5e-05 [2Fe-2S] iron-sulfur cluster + 5e-05 acyl carrier protein + 0.14595 L-Methionine + 0.27238 L-Asparagine + 0.32163 Glycine + 0.082 L-Histidine + 0.15415 L-Proline + 0.12909 L-Tyrosine + 0.03847 dATP + 0.01123 dCTP + 0.01123 dGTP + 0.03847 dTTP + 0.126 CTP + 0.203 GTP + 0.136 UTP + 5e-05 Thiamine diphosphate => 45.5608 H+ + 45.5608 ADP + 45.5608 Phosphate + 0.7302 Diphosphate

Biomass reaction Biomass objective function: 44.7764 H2O + 0.0004 Nicotinamide adenine dinucleotide phosphate - reduced + 0.00013 Nicotinamide adenine dinucleotide phosphate + 45.7266 ATP + 0.1607 L-Glutamine + 0.37901 L-Glutamate + 0.25236 L-Threonine + 0.203 GTP + 0.001 Adenosylcobalamin + 0.001 AMP + 0.001 Riboflavin + 5e-05 Acetyl-CoA + 0.32982 L-Serine + 6e-06 Coenzyme A + 0.03231 L-Cysteine + 0.00215 Nicotinamide adenine dinucleotide + 0.082 L-Histidine + 5e-05 Nicotinamide adenine dinucleotide - reduced + 0.14595 L-Methionine + 0.3208 L-Alanine + 0.21594 L-Arginine + 0.27238 L-Asparagine + 0.28334 L-Aspartate + 0.32163 Glycine + 0.43019 L-Isoleucine + 0.42814 L-Leucine + 0.43881 L-Lysine + 0.15598 L-Phenylalanine + 0.15415 L-Proline + 0.03107 L-Tryptophan + 0.12909 L-Tyrosine + 0.36104 L-Valine + 0.02663 dATP + 0.02305 dCTP + 0.02305 dGTP + 0.02663 dTTP + 0.126 CTP + 0.136 UTP => 45.5608 H+ + 45.5608 ADP + 0.7302 Diphosphate + 45.5608 Phosphate